Pathway: D-alanine degradation
Organism: Acinetobacter baumannii (strain AYE)

Class: Amino-acid degradation

Sub-pathway: NH(3) and pyruvate from D-alanine
Step 1 of 1: D-amino acid dehydrogenase, gene dadA (ABAYE3774), UniProt B0V6N4, EC 1.4.99.-
  a D-alpha-amino acid + A + H2O = a 2-oxocarboxylate + AH2 + NH4(+) [RHEA:18125]
  Cofactors: FAD
